ROS detoxification in Acinetobacter baumannii AB0057
Subsystem of Curated model of A. baumannii AB0057 (BioModels MODEL2406250011), a genome-scale metabolic model of Acinetobacter baumannii AB0057. It holds 3 reactions and 8 genes.

1. Superoxide dismutase, EC 1.15.1.1
   2 proton + 2 superoxide -> Hydrogen peroxide + O2  (cytoplasm)
   Genes: g.1744.peg.1199 or g.1744.peg.2073

2. Hydrogen peroxide reductase (thioredoxin), EC 1.11.1.7, 1.11.1.15, 1.11.1.16
   Hydrogen peroxide + Reduced thioredoxin -> 2 Water + Oxidized thioredoxin  (cytoplasm)
   Genes: g.1744.peg.3454 or g.1744.peg.2856

3. Hydrogen-Peroxide:Hydrogen-Peroxide Oxidoreductase Ec:1.11.1.6
   2 Hydrogen peroxide -> 2 Water + O2  (cytoplasm)
   Genes: g.1744.peg.1824 or g.1744.peg.275 or g.1744.peg.709 or g.1744.peg.3177 or g.1744.peg.275 or g.1744.peg.709 or g.1744.peg.3177 or g.1744.peg.1824